Reaction: acetyl-CoA:acetyl-CoA C-acetyltransferase
KEGG reaction R00238

Equation
2 Acetyl-CoA <=> CoA + Acetoacetyl-CoA

Compounds
  CoA (C00010, C21H36N7O16P3S)
  Acetyl-CoA (C00024, C23H38N7O17P3S)
  Acetoacetyl-CoA (C00332, C25H40N7O18P3S)

Substrate-product pairs
  CoA / Acetyl-CoA (RC00004)
  Acetyl-CoA / Acetoacetyl-CoA (RC00326)

Pathways
  Fatty acid degradation (map00071)
  Valine, leucine and isoleucine degradation (map00280)
  Lysine degradation (map00310)
  Benzoate degradation (map00362)
  Tryptophan metabolism (map00380)
  Pyruvate metabolism (map00620)
  Glyoxylate and dicarboxylate metabolism (map00630)
  Butanoate metabolism (map00650)
  Other carbon fixation pathways (map00720)
  Terpenoid backbone biosynthesis (map00900)
  Metabolic pathways (map01100)
  Biosynthesis of secondary metabolites (map01110)
  Microbial metabolism in diverse environments (map01120)
  Carbon metabolism (map01200)
  Fatty acid metabolism (map01212)

Modules
  beta-Oxidation (M00087)
  Ketone body biosynthesis, acetyl-CoA => acetoacetate/3-hydroxybutyrate/acetone (M00088)
  C5 isoprenoid biosynthesis, mevalonate pathway (M00095)
  Ethylmalonyl pathway (M00373)
  Dicarboxylate-hydroxybutyrate cycle (M00374)
  Hydroxypropionate-hydroxybutylate cycle (M00375)
  C5 isoprenoid biosynthesis, mevalonate pathway, archaea (M00849)
  Lysine degradation, bacteria, L-lysine => glutarate => succinate/acetyl-CoA (M00957)

Enzymes
  acetyl-CoA C-acyltransferase (EC 2.3.1.16)
  acetyl-CoA C-acetyltransferase (EC 2.3.1.9)

Orthologs
  acetyl-CoA C-acetyltransferase (ACAT, atoB, K00626): human ACAT1, ACAT2; budding yeast ERG10; Arabidopsis AACT1, ACAT2; E. coli atoB, yqeF
  acetyl-CoA acyltransferase (fadA, fadI, K00632): E. coli fadI, fadA
  acetyl-CoA acyltransferase 2 (ACAA2, K07508): human ACAA2
  acetyl-CoA acyltransferase (HADHB, K07509): human HADHB
  acetyl-CoA acyltransferase 1 (ACAA1, POT1, K07513): human ACAA1; budding yeast POT1; Arabidopsis PKT4, PKT3, KAT5

Cross-references
  RHEA: 21039

References
  Kiema TR et al. The crystal structure of human mitochondrial 3-ketoacyl-CoA thiolase (T1): insight into the reaction mechanism of its thiolase and thioesterase activities. Acta Crystallogr D Biol Crystallogr 70:3212-25 (2014) PMID:25478839
  Campbell JW et al. A new Escherichia coli metabolic competency: growth on fatty acids by a novel anaerobic beta-oxidation pathway. Mol Microbiol 47:793-805 (2003) PMID:12535077
  Hu J et al. Plant peroxisomes: biogenesis and function. Plant Cell 24:2279-303 (2012) PMID:22669882
